MNXR156343: 3-alpha-5-beta-dihydroxy pravastatin exit into portal blood

Reaction: 3'-alpha,5'beta-dihydroxy-pravastatin / 3'-alpha5'beta6'beta-trihydroxy pravastatin (MNXM744420) [side 1] = 3'-alpha,5'beta-dihydroxy-pravastatin / 3'-alpha5'beta6'beta-trihydroxy pravastatin (MNXM744420) [side 2]
Mass and charge balanced. Transport between compartments.
Compounds:
- 3'-alpha,5'beta-dihydroxy-pravastatin / 3'-alpha5'beta6'beta-trihydroxy pravastatin (MNXM744420; biggM:35dhpvs), C23H35NaO9, charge 0, SMILES CCC(C)C(=O)OC1CC(O)C(O)=C2C=C(O)C(C)C(CCC(O)CC(O)CC(=O)O[Na])C21

The same reaction in each source database:
- BiGG 35DHPVSitr: 3'-alpha,5'beta-dihydroxy-pravastatin / 3'-alpha5'beta6'beta-trihydroxy pravastatin [cytosol] = 3'-alpha,5'beta-dihydroxy-pravastatin / 3'-alpha5'beta6'beta-trihydroxy pravastatin [endoplasmic reticulum]
- BiGG 35DHPVStep (3-alpha-5-beta-dihydroxy pravastatin exit into portal blood): 3'-alpha,5'beta-dihydroxy-pravastatin / 3'-alpha5'beta6'beta-trihydroxy pravastatin [extracellular] = 3'-alpha,5'beta-dihydroxy-pravastatin / 3'-alpha5'beta6'beta-trihydroxy pravastatin [cytosol]
- BiGG EX_35dhpvs_e (Exchange reaction for 3-alpha-5-beta-dihydroxy pravastatin in portal blood): 3'-alpha,5'beta-dihydroxy-pravastatin / 3'-alpha5'beta6'beta-trihydroxy pravastatin [model boundary] = 3'-alpha,5'beta-dihydroxy-pravastatin / 3'-alpha5'beta6'beta-trihydroxy pravastatin [extracellular]
